Achondroplasia
KEGG disease H01749
Category: Congenital malformation

Achondroplasia is the most common skeletal dysplasia and the most frequent cause of short-limbed dwarfism. It is usually recognised at birth because of its distinctive clinical and radiographic features. Newborn infants with achondroplasia typically present with disproportionate shortening of the limbs, a long and narrow trunk, a large head with frontal bossing and midface retrusion. This disease is caused by mutations of the transmembrane receptor FGFR3, an important regulator of bone growth. It is inherited in an autosomal dominant manner, but in the majority of cases it results from de novo mutations. The most common complications of achondroplasia are medullary and radicular compressions due to spinal stenosis and deformities of the lower limbs. Most individuals with achondroplasia have normal intelligence.

[Genes]
* FGFR3 (fibroblast growth factor receptor 3)

[Drugs]
* Vosoritide

[Parent group]
* FGFR3-related short limb skeletal dysplasia

[Classification]
* Human diseases in ICD-11 classification > 20 Developmental anomalies > Multiple developmental anomalies or syndromes > LD24  Syndromes with skeletal anomalies as a major feature

[Cross-references]
* ICD-11: LD24.00
* MeSH: D000130
* OMIM: 100800

[References]
* Laederich MB and Horton WA. FGFR3 targeting strategies for achondroplasia. Expert Rev Mol Med 14:e11 (2012) doi:10.1017/erm.2012.4
* Richette P et al. Achondroplasia: from genotype to phenotype. Joint Bone Spine 75:125-30 (2008) doi:10.1016/j.jbspin.2007.06.007
* Lorget F et al. Evaluation of the therapeutic potential of a CNP analog in a Fgfr3 mouse model recapitulating achondroplasia. Am J Hum Genet 91:1108-14 (2012) doi:10.1016/j.ajhg.2012.10.014
* Yamashita A et al. Statin treatment rescues FGFR3 skeletal dysplasia phenotypes. Nature 513:507-11 (2014) doi:10.1038/nature13775
